Organism: Homo sapiens
Source: DisGeNet, disease

Members (15):
- COX15, MT-ATP6, MT-ND3, MT-ND5, NARS2, NDUFA10, NDUFA9, NDUFAF5, NDUFS4, NDUFS8, NDUFV1, POLG, SCO2, SDHA, SURF1

Category: Leigh Syndrome Due To Mitochondrial Complex II Deficiency